Organism: Homo sapiens
Source: DisGeNet, disease

Members (6):
C2, C9, HLA-B, IL1A, IL1B, TNF

Category: Adult type dermatomyositis